MNXR133279: glutamate--cysteine ligase

Reaction: L-valine (MNXM199) + ATP (MNXM3) + L-glutamate (MNXM741173) = ADP (MNXM40333) + gamma-L-Glutamyl-L-valine (MNXM726309) + phosphate (MNXM9)
Mass and charge balanced.
Compounds:
- L-valine (MNXM199; chebi:57762), C5H11NO2, charge 0, SMILES CC(C)[C@H]([NH3+])C(=O)[O-]
- ATP (MNXM3; chebi:30616), C10H12N5O13P3, charge -4, SMILES NC1=NC=NC2=C1N=CN2[C@@H]1O[C@H](COP(=O)([O-])OP(=O)([O-])OP(=O)([O-])[O-])[C@@H](O)[C@H]1O
- L-glutamate (MNXM741173; chebi:29985), C5H8NO4, charge -1, SMILES [NH3+][C@@H](CCC(=O)[O-])C(=O)[O-]
- ADP (MNXM40333; chebi:456216), C10H12N5O10P2, charge -3, SMILES NC1=NC=NC2=C1N=CN2[C@@H]1O[C@H](COP(=O)([O-])OP(=O)([O-])[O-])[C@@H](O)[C@H]1O
- gamma-L-Glutamyl-L-valine (MNXM726309; chebi:166843), C10H18N2O5, charge 0, SMILES CC(C)C(NC(=O)CCC(N)C(=O)O)C(=O)O
- phosphate (MNXM9; chebi:43474), HO4P, charge -2, SMILES [H]OP(=O)([O-])[O-]
EC numbers: 6.3.2.2 (glutamate--cysteine ligase)

The same reaction in each source database:
- SABIO-RK 7205: ATP + L-Valine + L-Glutamate = ADP + Phosphate + L-gamma-Glutamyl-L-valine
